MNXR192065: tryptophan 2'-dioxygenase

Reaction: CO2 + (2R)-2-hydroxy-2-(indol-3-yl)acetaldehyde + NH4(+) + 2 H2O2 = H(+) + 2 O2 + L-tryptophan + 2 H2O
Mass and charge balanced.
EC numbers: 1.13.99.3 (tryptophan 2'-dioxygenase)

The same reaction in each source database:
- MetaCyc TRYPTOPHAN-2-DIOXYGENASE-RXN: L-tryptophan + 2 dioxygen + 2 H2O + H+ => (2R)-2-hydroxy-2-(indol-3-yl)acetaldehyde + ammonium + CO2 + 2 hydrogen peroxide
